References for The K+ Transporter (Trk) Family (TC 2.A.38)

Albright, R.A., K. Joh, and J.H. Morais-Cabral. (2007). Probing the structure of the dimeric KtrB membrane protein. J. Biol. Chem. 282(48):35046-35055.
Bañuelos, M.A., R. Haro, A. Fraile-Escanciano, and A. Rodríguez-Navarro. (2008). Effects of polylinker uATGs on the function of grass HKT1 transporters expressed in yeast cells. Plant Cell Physiol. 49: 1128-1132.
Bateman, A., E. Birney, R. Durbin, S.R. Eddy, K.L. Howe, and E.L. Sonnhammer. (2000). The Pfam protein families database. Nucleic Acids Res. 28: 263-266.
Berthomieu, P., G. Conéjéro, A. Numblat, W.J. Brackenbury, C. Lambert, C. Savio, N. Uozumi, S. Oiki, K. Yamada, F. Cellier, F. Gosti, T. Simonneau, P.A. Essah, M. Tester, A.-A. Véry, H. Sentenac, and F. Casse. (2003). Functional analysis of AtHKT1 in Arabidopsis shows that Na+ recirculation by the phloem is crucial for salt tolerance. EMBO J. 22: 2004-2014.
Bertl, A., J. Ramos, J. Ludwig, H. Lichtenberg-Fraté, J. Reid, H. Bihler, F. Calero, P. Martinez, and P.O. Ljungdahl. (2003). Characterization of potassium transport in wild-type and isogenic yeast strains carrying all combinations of trk1, trk2 and tok1 null mutations. Mol. Microbiol. 47: 767-780.
Cao, Y., X. Jin, H. Huang, M.G. Derebe, E.J. Levin, V. Kabaleeswaran, Y. Pan, M. Punta, J. Love, J. Weng, M. Quick, S. Ye, B. Kloss, R. Bruni, E. Martinez-Hackert, W.A. Hendrickson, B. Rost, J.A. Javitch, K.R. Rajashankar, Y. Jiang, and M. Zhou. (2011). Crystal structure of a potassium ion transporter, TrkH. Nature 471: 336-340.
Corratgé, C., S. Zimmermann, R. Lambilliotte, C. Plassard, R. Marmeisse, J.B. Thibaud, B. Lacombe, and H. Sentenac. (2007). Molecular and functional characterization of a Na+-K+ transporter from the Trk family in the ectomycorrhizal fungus Hebeloma cylindrosporum. J. Biol. Chem. 282(36):26057-26066.
Domene, C. and S. Furini. (2012). Molecular dynamics simulations of the TrkH membrane protein. Biochemistry 51: 1559-1565.
Gries CM., Bose JL., Nuxoll AS., Fey PD. and Bayles KW. (2013). The Ktr potassium transport system in Staphylococcus aureus and its role in cell physiology, antimicrobial resistance and pathogenesis. Mol Microbiol. 89(4):760-73.
Hanelt I., Lochte S., Sundermann L., Elbers K., Vor der Bruggen M. and Bakker EP. (2010). Gain of function mutations in membrane region M2C2 of KtrB open a gate controlling K+ transport by the KtrAB system from Vibrio alginolyticus. J Biol Chem. 285(14):10318-27.
Hänelt, I., D. Wunnicke, M. Müller-Trimbusch, M. Vor der Brüggen, I. Kraus, E.P. Bakker, and H.J. Steinhoff. (2010). Membrane region M2C2 in subunit KtrB of the K+ uptake system KtrAB from Vibrio alginolyticus forms a flexible gate controlling K+ flux: an electron paramagnetic resonance study. J. Biol. Chem. 285: 28210-28219.
Hänelt, I., N. Tholema, N. Kröning, M. Vor der Brüggen, D. Wunnicke, and E.P. Bakker. (2011). KtrB, a member of the superfamily of K+ transporters. Eur J. Cell Biol. 90: 696-704.
Harms, C., Y. Domoto, C. Celik, E. Rahe, S. Stumpe, R. Schmid, T. Nakamura, and E.P. Bakker. (2001). Identification of the ABC protein SapD as the subunit that confers ATP dependence to the K+-uptake systems TrkH and TrkG from Escherichia coli K-12. Microbiology 147: 2991-3003.
Haro, R., L. Sainz, F. Rubio, and A. Rodríguez-Navarro. (1999). Cloning of two genes encoding potassium transporters in Neurospora crassa and expression of the corresponding cDNAs in Saccharomyces cerevisiae. Mol. Microbiol. 31: 511-520.
Haxim, Y., L. Wang, Z. Pan, X. Fan, and J. Ma. (2023). A novel high-affinity potassium transporter SeHKT1;2 from halophyte shows strong selectivity for Na rather than K. Front Plant Sci 14: 1104070.
Henderson, S.W., J.D. Dunlevy, Y. Wu, D.H. Blackmore, R.R. Walker, E.J. Edwards, M. Gilliham, and A.R. Walker. (2018). Functional differences in transport properties of natural HKT1;1 variants influence shoot Na exclusion in grapevine rootstocks. New Phytol 217: 1113-1127.
Hmidi, D., D. Messedi, C. Corratgé-Faillie, T. Marhuenda, C. Fizames, W. Zorrig, C. Abdelly, H. Sentenac, and A.A. Véry. (2019). Investigation of Na+ and K+ transport in halophytes: Functional analysis of the HmHKT2;1 transporter from Hordeum maritimum and expression under saline conditions. Plant Cell Physiol. [Epub: Ahead of Print]
Holtmann, G., E.P. Bakker, N. Uozumi, and E. Bremer. (2003). KtrAB and KtrCD: two K+ uptake systems in Bacillus subtilis and their role in adaptation to hypertonicity. J. Bacteriol. 185: 1289-1298.
Horie, T., D.E. Brodsky, A. Costa, T. Kaneko, F. Lo Schiavo, M. Katsuhara, and J.I. Schroeder. (2011). K+ transport by the OsHKT2;4 transporter from rice with atypical Na+ transport properties and competition in permeation of K+ over Mg2+ and Ca2+ ions. Plant Physiol. 156: 1493-1507.
Hu, X., Y. Chen, and W. Xu. (2024). Brassica rapa selenium transporter NPF2.20 (BrNPF2.20) accounts for Se-enrichment in Chinese cabbage. Ecotoxicol Environ Saf 289: 117466. [Epub: Ahead of Print]
Humphries, J., L. Xiong, J. Liu, A. Prindle, F. Yuan, H.A. Arjes, L. Tsimring, and G.M. Süel. (2017). Species-Independent Attraction to Biofilms through Electrical Signaling. Cell 168: 200-209.e12.
Johnson, H.A., E. Hampton, and S.A. Lesley. (2009). The Thermotoga maritima Trk potassium transporter--from frameshift to function. J. Bacteriol. 191: 2276-2284.
Kale, D., P. Spurny, K. Shamayeva, K. Spurna, D. Kahoun, D. Ganser, V. Zayats, and J. Ludwig. (2019). The S. cerevisiae cation translocation protein Trk1 is functional without its "long hydrophilic loop" but LHL regulates cation translocation activity and selectivity. Biochim. Biophys. Acta. Biomembr 1861: 1476-1488.
Kato, N., M. Akai, L. Zulkifli, N. Matsuda, Y. Kato, S. Goshima, A. Hazama, M. Yamagami, H.R. Guy, and N. Uozumi. (2007). Role of positively charged amino acids in the M2D transmembrane helix of Ktr/Trk/HKT type cation transporters. Channels (Austin) 1: 161-171.
Kato, Y., M. Sakaguchi, Y. Mori, K. Saito, T. Nakamura, E.P. Bakker, Y. Sato, S. Goshima, and N. Uozumi. (2001). Evidence in support of a four transmembrane-pore-transmembrane topology model for the Arabidopsis thaliana Na+/K+ translocating AtHKT1 protein, a member of the superfamily of K+ transporters. Proc. Natl. Acad. Sci. USA 98: 6488-6493.
Kawano, M., R. Abuki, K. Igarashi, and Y. Kakinuma. (2000). Evidence for Na+ influx via the NtpJ protein of the KtrII K+ uptake system in Enterococcus hirae. J. Bacteriol. 182: 2507-2512.
Kraegeloh, A., B. Amendt, and H.J. Kunte. (2005). Potassium transport in a halophilic member of the Bacteria domain: identification and characterization of the K+ uptake systems TrkH and TrkI from Halomonas elongata DSM 2581T. J. Bacteriol. 187: 1036-1043.
Kroning N., M. Willenborg, N. Tholema, T. Hanelt , R. Schmid , E.P. Bakker. (2007). ATP binding to the KTN/RCK subunit KtrA from the K+-uptake system KtrAB of Vibrio alginolyticus: its role in the formation of the KtrAB complex and its requirement in vivo. J. Biol. Chem. 282:14018-14027.
Lan, W.Z., W. Wang, S.M. Wang, L.G. Li, B.B. Buchanan, H.X. Lin, J.P. Gao, and S. Luan. (2010). A rice high-affinity potassium transporter (HKT) conceals a calcium-permeable cation channel. Proc. Natl. Acad. Sci. USA 107: 7089-7094.
Lee, C.R., S.H. Cho, M.J. Yoon, A. Peterkofsky, and Y.J. Seok. (2007). Escherichia coli enzyme IIANtr regulates the K+ transporter TrkA. Proc. Natl. Acad. Sci. USA 104: 4124-4129.
Liu, L., S. Luo, L. Ma, Y. Zhang, T. Wang, J. Wang, X. Liang, and S. Xue. (2024). Analysis of Ion Transport Properties of Glycine max HKT Transporters and Identifying a Regulation of GmHKT1;1 by the Non-Functional GmHKT1;4. Plant Cell Physiol. 65: 1399-1413.
Matsuda, N., H. Kobayashi, H. Katoh, T. Ogawa, L. Futatsugi, T. Nakamura, E.P. Bakker, and N. Uozumi. (2004). Na+-dependent K+ uptake Ktr system from the cyanobacterium Synechocystis sp. PCC 6803 and its role in the early phases of cell adaptation to hyperosmotic shock. J. Biol. Chem. 279: 54952-54962.
Mosimann, M., S. Goshima, T. Wenzler, A. Lüscher, N. Uozumi, and P. Mäser. (2010). A Trk/HKT-type K+ transporter from Trypanosoma brucei. Eukaryot. Cell. 9: 539-546.
Murata, T., K. Takase, I. Yamamoto, K. Igarashi, and Y. Kakinuma. (1996). The ntpJ gene in the Enterococcus hirae ntp operon encodes a component of KtrII potassium transport system functionally independent of vacuolar Na+-ATPase. J. Biol. Chem. 271: 10042-10047.
Nakamura, T., N. Yamamuro, S. Stumpe, T. Unemoto, and E.P. Bakker. (1998a). Cloning of the trkAH gene cluster and characterization of the Trk K+-uptake system of Vibrio alginolyticus. Microbiology 144: 2281-2289.
Nakamura, T., R. Yuda, T. Unemoto, and E.P. Bakker. (1998b). KtrAB, a new type of bacterial K+-uptake system from Vibrio alginolyticus. J. Bacteriol. 180: 3491-3494.
Papouskova, K., O. Zimmermannova, and H. Sychrova. (2024). Distinct regions of its first intracellular loop contribute to the proper localization, transport activity and substrate-affinity adjustment of the main yeast K importer Trk1. Biochim. Biophys. Acta. Biomembr 1866: 184369.
Prista, C., J.C. González-Hernández, J. Ramos, and M.C. Loureiro-Dias. (2007). Cloning and characterization of two K+ transporters of Debaryomyces hansenii. Microbiology. 153: 3034-3043.
Rivetta, A., K.E. Allen, C.W. Slayman, and C.L. Slayman. (2013). Coordination of K+ transporters in neurospora: TRK1 is scarce and constitutive, while HAK1 is abundant and highly regulated. Eukaryot. Cell. 12: 684-696.
Roh, J.W., H.Y. Gee, B. Wainger, W.K. Kim, W. Lee, and J.H. Nam. (2024). Distinct modulation of calcium-activated chloride channel TMEM16A by drug-binding sites. Proc. Natl. Acad. Sci. USA 121: e2314011121.
Roosild, T.P., S. Miller, I.R. Booth, and S. Choe. (2002). A mechanism of regulating transmembrane potassium flux through a ligand-mediated conformational switch. Cell 109: 781-791.
Rubio, F., W. Gassmann, and J.I. Schroeder. (1995). Sodium-driven potassium uptake by the plant potassium transporter HKT1 and mutations conferring salt tolerance. Science 270: 1660-1663.
Saier, M.H., Jr., B.H. Eng, S. Fard, J. Garg, D.A. Haggerty, W.J. Hutchinson, D.L. Jack, E.C. Lai, H.J. Liu, D.P. Nusinew, A.M. Omar, S.S. Pao, I.T. Paulsen, J.A. Quan, M. Sliwinski, T.-T. Tseng, S. Wachi, and G.B. Young. (1999). Phylogenetic characterization of novel transport protein families revealed by genome analyses. Biochim. Biophys. Acta 1422: 1-56.
Schachtman, D.P. and J.I. Schroeder. (1994). Structure and transport mechanism of a high-affinity potassium uptake transporter from higher plants. Nature 370: 655-658.
Stumpe, S., A. Schlösser, M. Schleyer, and E.P. Bakker. (1996). K+ circulation across the prokaryotic cell membrane:K+-uptake systems. In: Transport Processes in Eukaryotic and Prokaryotic Organisms, Vol. 2, Handbook of Biological Physics (W.N. Konings, H.R. Kaback and J.S. Lolkema, eds.). Elsevier: The Netherlands, pp. 473-499.
Sunarpi, , T. Horie, J. Motoda, M. Kubo, H. Yang, K. Yoda, R. Horie, W.Y. Chan, H.Y. Leung, K. Hattori, M. Konomi, M. Osumi, M. Yamagami, J.I. Schroeder, and N. Uozumi. (2005). Enhanced salt tolerance mediated by AtHKT1 transporter-induced Na unloading from xylem vessels to xylem parenchyma cells. Plant J. 44: 928-938.
Tholema, N., E.P. Bakker, A. Suzuki, and T. Nakamura. (1999). Change to alanine of one out of four selectivity filter glycines in KtrB causes a two orders of magnitude decrease in the affinities for both K+ and Na+ of the Na+ dependent K+ uptake system KtrAB from Vibrio alginolyticus. FEBS Lett. 450: 217-220.
Tholema, N., M. Vor der Bruggen, P. Maser, T. Nakamura, J.I. Schroeder, H. Kobayashi, N. Uozumi, and E.P. Bakkera. (2005). All four putative selectivity filter glycine residues in KtrB are essential for high affinity and selective K+ uptake by the KtrAB system from Vibrio alginolyticus. J. Biol. Chem. 280: 41146-41154.
Ullah, M.A., M.R. Abdullah-Zawawi, I.I. Razalli, N.L. Sukiran, M.I. Uddin, and Z. Zainal. (2024). Overexpression of rice High-affinity Potassium Transporter gene OsHKT1;5 improves salinity and drought tolerance in Arabidopsis. Mol Biol Rep 52: 40.
Xu, M., C. Chen, H. Cai, and L. Wu. (2018). Overexpression of Improves Salt Tolerance in. Genes (Basel) 9:.
Zeng, G.-F., M. Pypaert, and C.L. Slayman. (2004). Epitope tagging of the yeast K+ carrier Trk2p demonstrates folding that is consistent with a channel-like structure. J. Biol. Chem. 279: 3003-3013.
Zhang, Y., C.N. Li, W.D. Jiang, P. Wu, Y. Liu, S.Y. Kuang, L. Tang, S.W. Li, X.W. Jin, H.M. Ren, X.Q. Zhou, and L. Feng. (2022). An emerging role of vitamin D in amino acid absorption in different intestinal segments of on-growing grass carp (). Anim Nutr 10: 305-318.